hsa-miR-4426
Homo sapiens, miRTarBase

Content: experimentally tested microRNA to target interactions; genes are those of the organism named

Weak evidence from HITS-CLIP, PMID 23313552 (2):
- CHST6 (carbohydrate sulfotransferase 6)
- TACO1 (translational activator of cytochrome c oxidase I)

Weak evidence from HITS-CLIP, PMID 23824327 (9):
C19orf44 FAHD1 LPP MED28 NLRP12 SLC24A4 TMEM91 TRIM10 ZNF347

Weak evidence from HITS-CLIP, PMID 27418678 (3):
- MNT (MAX network transcriptional repressor)
- NFKBIB (NFKB inhibitor beta)
- PYGO1 (pygopus family PHD finger 1)

Weak evidence from PAR-CLIP, PMID 20371350 (7):
CLEC2D, PBX2P1, SCOC, SMG1, SPRY1, ZNF284, ZNF708

Weak evidence from PAR-CLIP, PMID 21572407 (11):
- RTN4 (reticulon 4)
- DNAJA2 (DnaJ heat shock protein family (Hsp40) member A2)
- CEP350 (centrosomal protein 350)
- MYC (MYC proto-oncogene, bHLH transcription factor)
- CCNK (cyclin K)
- TRUB1 (TruB pseudouridine synthase family member 1)
- SRPRB (SRP receptor subunit beta)
- RRN3 (RNA polymerase I transcription factor RRN3)
- GEMIN2 (gem nuclear organelle associated protein 2)
- ZNF585B (zinc finger protein 585B)
- PPIC (peptidylprolyl isomerase C)

Weak evidence from PAR-CLIP, PMID 22012620 (11):
ANP32E, ARHGAP15, FBXO32, GDI2, INIP, MAOB, SLC25A36, SUZ12, TNPO1, WEE1, ZNF12

Weak evidence from PAR-CLIP, PMID 22100165 (6):
- TTLL7 (tubulin tyrosine ligase like 7)
- PPARA (peroxisome proliferator activated receptor alpha)
- IL17RA (interleukin 17 receptor A)
- TBC1D19 (TBC1 domain family member 19)
- SCRN1 (secernin 1)
- KRT78 (keratin 78)

Weak evidence from PAR-CLIP, PMID 23446348 (5):
- FBXL13 (F-box and leucine rich repeat protein 13)
- NUCKS1 (nuclear casein kinase and cyclin dependent kinase substrate 1)
- FICD (FIC domain protein adenylyltransferase)
- LINC02872 (long independently transcribed non-coding RNA 2872)
- TRIM72 (tripartite motif containing 72)

Weak evidence from PAR-CLIP, PMID 23592263 (21):
- TIMCC (TIM double twin CX3C motif chaperone)
- RAB14 (RAB14, member RAS oncogene family)
- M6PR (mannose-6-phosphate receptor, cation dependent)
- CAD (carbamoyl-phosphate synthetase 2, aspartate transcarbamylase, and dihydroorotase)
- H3-5 (H3.5 histone)
- FSTL4 (follistatin like 4)
- DDX39B (DExD-box helicase 39B)
- ARID5B (AT-rich interaction domain 5B)
- PDZD11 (PDZ domain containing 11)
- PDE7B (phosphodiesterase 7B)
- ASPH (aspartate beta-hydroxylase)
- H3-3B (H3.3 histone B)
- KIAA1614 (KIAA1614)
- RHD (Rh blood group D antigen)
- ZBTB33 (zinc finger and BTB domain containing 33)
- CS (citrate synthase)
- LETMD1 (LETM1 domain containing 1)
- CEBPD (CCAAT enhancer binding protein delta)
- SCD (stearoyl-CoA desaturase)
- EIF1AX (eukaryotic translation initiation factor 1A X-linked)
- BCL3 (BCL3 transcription coactivator)

Weak evidence from PAR-CLIP, PMID 24398324 (2):
XBP1P1, GNG12

Weak evidence from PAR-CLIP, PMID 26701625 (12):
- GEN1 (GEN1 structure-specific endonuclease)
- CXCL8 (C-X-C motif chemokine ligand 8)
- IFNLR1 (interferon lambda receptor 1)
- TIMP1 (TIMP metallopeptidase inhibitor 1)
- CDK6 (cyclin dependent kinase 6)
- ITPRID2 (ITPR interacting domain containing 2)
- KMT2B (lysine methyltransferase 2B)
- TRIB1 (tribbles pseudokinase 1)
- TTC9C (tetratricopeptide repeat domain 9C)
- MLF2 (myeloid leukemia factor 2)
- UBE2I (ubiquitin conjugating enzyme E2 I)
- KCNH2 (potassium voltage-gated channel subfamily H member 2)

Weak evidence from PAR-CLIP, PMID 27292025 (10):
- CFAP97D1 (CFAP97 domain containing 1)
- DOCK11 (dedicator of cytokinesis 11)
- GFM1 (G elongation factor mitochondrial 1)
- KRTAP9-6 (keratin associated protein 9-6)
- LRRC1 (leucine rich repeat containing 1)
- MRPS23 (mitochondrial ribosomal protein S23)
- RESF1 (retroelement silencing factor 1)
- TXNIP (thioredoxin interacting protein)
- YPEL2 (yippee like 2)
- ZNF549 (zinc finger protein 549)
